N-stearoyltyrosine
Mus musculus, Comparative Toxicogenomics Database, MeSH C087584

Effects on cell and tissue processes:
- [Dronabinol affects lipid metabolic process] which results in decreased abundance of N-stearoyltyrosine, in Cerebral Cortex (PMID 29408467)
- [Dronabinol affects lipid metabolic process] which results in decreased abundance of N-stearoyltyrosine, in Mesencephalon (PMID 29408467)
- [Dronabinol affects lipid metabolic process] which results in decreased abundance of N-stearoyltyrosine, in Cerebellum (PMID 29408467)
